Drug group: Aciclovir
KEGG drug group DG00406
Also called: Acyclovir

Class
* Antiviral
* DG02840  Anti-herpesvirus agent
* Transporter substrate
* DG02858  SLC22A1 substrate
* DG02859  SLC22A6 substrate
* DG02860  SLC22A8 substrate

Members
* D00222  Acyclovir (USP); Aciclovir (JP19/INN)  <JP/US>
* D02764  Acyclovir sodium (USAN)  <US>

Comment
* ATC code: D06BB03 J05AB01 S01AD03
